Relations of Homo sapiens TPH1 in Comparative Toxicogenomics Database, through Pathway Commons
Pathway Commons computed the links between genes from records about chemicals. Many just mean that two genes share a chemical or a treatment in the cited papers.

TPH1 catalyses a step that precedes the step catalysed by SLC18A1 [PMID 8245983, 17203304, 18405062]; SLC18A2 [PMID 10727395, 12379098, 12827358, 15383652, 15475732, 17203304 and 1 more]; SLC22A3 [PMID 17203304, 18405062, 20858707]; SLC29A4 [PMID 17203304, 18405062, 20858707]; SLC6A3 [PMID 17203304, 17250655, 18405062]; SLC6A4 [PMID 15972295, 16476009, 17203304, 18405062, 20452607, 24841869 and 2 more]; STXBP3 [PMID 17203304, 18405062, 18556422].
TPH1 changes the state of BID [PMID 11076827, 17203304, 18405062]; CXCL8 [PMID 15802305, 17203304, 18405062]; HTR1A [PMID 17203304, 18405062, 30102254]; HTR1B [PMID 17203304, 18405062, 20204739, 30102254]; HTR1E [PMID 17203304, 18405062, 30102254]; HTR1F [PMID 17203304, 18405062, 30102254]; HTR2A [PMID 16314884, 17203304, 18405062]; HTR2B [PMID 9857084, 17203304, 18405062, 27449567]; HTR3A [PMID 17203304, 17360702, 18405062]; HTR3B [PMID 17203304, 17360702, 18405062]; HTR7 [PMID 17203304, 18405062]; IL12B [PMID 15802305, 17203304, 18405062]; IL1B [PMID 15802305, 17203304, 18405062]; IL6 [PMID 15802305, 17203304, 18405062]; INS [PMID 30562058]; PTK2 [PMID 17203304, 18405062, 24650663]; SLC18A2 [PMID 7912402, 17203304, 18405062]; SLC6A4 [PMID 16272152, 17203304, 18405062, 20204739]; TNF [PMID 15802305, 17203304, 18405062].
TPH1 controls production of serotonin [PMID 17203304, 18405062].
TPH1 is affected by BKM120 [PMID 36139627]; N-Nitrosopyrrolidine [PMID 32234424]; aflatoxin B1 [PMID 27153756]; benzo[a]pyrene [PMID 22316170, 27901495]; cisplatin [PMID 34560070]; endosulfan [PMID 22227439, 26615145]; hydrogen peroxide [PMID 21179406]; sarpogrelate [PMID 34560070, 35202708]; silicon dioxide [PMID 25895662]; sotorasib [PMID 36139627]; tetrachloromethane [PMID 35202708]; trametinib [PMID 36139627].